PRS1 (SGD:S000001664)
GO-CAM causal activity model. Organism: Saccharomyces cerevisiae S288C.

Annotated activities:
- PRS1 acts in 5-phosphoribose 1-diphosphate biosynthetic process [genetic interaction: PMID 15280369]
Other statements:
- PRS1 (contributes to ribose phosphate diphosphokinase activity) [genetic interaction: PMID 15280369]
- PRS1 (located in cytoplasm) [direct assay: PMID 11101685]
- PRS1 (located in cytoplasmic stress granule) [high throughput direct assay: PMID 26777405]
- PRS1 (part of ribose phosphate diphosphokinase complex) [direct assay: PMID 15280369]